Pathway figure: Complement activation pathway and regulation
Paper: Complements are involved in alcoholic fatty liver disease, hepatitis and fibrosis. Cheng-Jie Lin, et al. World J Hepatol. 2018 Oct 27;10(10):662-669. PMC6206158, F1
Possible Homo sapiens genes, matched automatically to the figure's text: C4A, MASP1, MASP2, C1S, C3, C4B, FH, CR1, CD46, C6, CD59

Caption: Complement activation pathway and regulation. Three pathways (classical, pathway, mannan-binding lectin, and alternative) are involved in complement activation. Green arrows without a red line indicate the process of complement activation. Green arrows with red line indicate the the process of inhibiting complement activation. MBL: Mannan-binding lectin; MASP: MBL-associated proteases; FB: Factor B; FH: Factor H; FI: Factor I.
